(I) Stimulation of passive pathway to activate DC for cancer immunotherapy by immunostimulatory nanoparticles (NPs), (II) Stimulation of active pathway to activate DC for cancer immunotherapy by immunostimulatory NPs
Nanoparticles as Smart Carriers for Enhanced Cancer Immunotherapy. Neelam Thakur, et al. Front Chem. 2020;8:597806. PMC7779678, F5

Automatic matches of the figure's words to Homo sapiens gene names (unchecked): NPS, TLR1, TLR3, TLR4, TLR5, TLR6, TLR8, TLR9, TLR2, TLR7, TLR10, TCN2
